NRG3: pathway-derived functional interactions
Reactome functional interaction network. Organism: Homo sapiens.

- NRG3 acts on [activation] MAPK3, PRKCA, PRKCB.
- NRG3 is acted on by [activation] ADAM17.
- NRG3 is functionally linked, without direction, to [same complex, shared input] CSK, ERBB4.
- NRG3 is functionally linked, without direction, to [same complex] HER2, JAK2.